Organism: Chelativorans sp. (strain BNC1)

Sub-pathway: chorismate from D-erythrose 4-phosphate and phosphoenolpyruvate
Step 3 of 7: 3-dehydroquinate dehydratase, gene aroQ (Meso_1714), UniProt Q11HL6, EC 4.2.1.10
  3-dehydroquinate = 3-dehydroshikimate + H2O [RHEA:21096]
  Evidence for the pathway: by sequence model
Step 4 of 7: Shikimate dehydrogenase (NADP(+)), gene aroE (Meso_3480), UniProt Q11CM4, EC 1.1.1.25
  shikimate + NADP(+) = 3-dehydroshikimate + NADPH + H(+) [RHEA:17737]
  Evidence for the pathway: by sequence model
Step 6 of 7: 3-phosphoshikimate 1-carboxyvinyltransferase, gene aroA (Meso_3609), UniProt Q11C97, EC 2.5.1.19
  3-phosphoshikimate + phosphoenolpyruvate => 5-O-(1-carboxyvinyl)-3-phosphoshikimate + phosphate [RHEA:21256]
  Location: Cytoplasm
  Function: Catalyzes the transfer of the enolpyruvyl moiety of phosphoenolpyruvate (PEP) to the 5-hydroxyl of shikimate-3-phosphate (S3P) to produce enolpyruvyl shikimate-3-phosphate and inorganic phosphate.
  Evidence for the pathway: by sequence model
Step 7 of 7: Chorismate synthase, gene aroC (Meso_0730), UniProt Q11KE5, EC 4.2.3.5
  5-O-(1-carboxyvinyl)-3-phosphoshikimate = chorismate + phosphate [RHEA:21020]
  Cofactors: FMNH2
  Function: Catalyzes the anti-1,4-elimination of the C-3 phosphate and the C-6 proR hydrogen from 5-enolpyruvylshikimate-3-phosphate (EPSP) to yield chorismate, which is the branch point compound that serves as the starting substrate for the three terminal pathways of aromatic amino acid biosynthesis. This reaction introduces a second double bond into the aromatic ring system.
  Evidence for the pathway: by sequence model

Pathway: chorismate biosynthesis (metabolic intermediate biosynthesis) in Chelativorans sp. (strain BNC1).
